Text mining of the figure suggests these Homo sapiens genes: MTTP

Caption: A) The inferred roles of the dual-activity mannosyltransferase/phosphorylases (MTPs) towards mannogen synthesis (MTP 1,2) or degradation (MTP 3,4,6,7), and the key roles of mannogen and its precursor/products are shown. (B) Evolutionary origins of mannogen/MTP pathway. The ancestral MTP genes were likely acquired from bacteria, early in the evolution of the Leishmaniiae (which primarily reside within invertebrates, although Phytomonas also infect plants) and following the divergence of this group from the lineage leading to trypanosomes, which lack MTPs and mannogen (black lines). The presence of mannogen/MTPs (blue lines) predated, and may have facilitated, the transition of Leishmania to vertebrate parasitism (red lines). Adapted from Sernee et al. [].
Paper: Mannogen-ing Central Carbon Metabolism by Leishmania. Kai Zhang, et al. Trends Parasitol. ;35(12):947-949. PMC8018590, F1
Pathway figure: Mannogen Cycle of Leishmania
